Biosynthesis of pyoverdine DC3000 in Pseudomonas syringae pv. tomato str. DC3000

Organism: Pseudomonas syringae pv. tomato str. DC3000 (NCBI taxon 223283)
Biosynthetic class: NRPS, Type I
Locus: NC_004578.1, positions 4022817-4090447
Annotation: completeness unknown, quality questionable.

Compounds
pyoverdine DC3000

Genes, in cluster order
PSPTO_RS18425 (WP_005765159.1; 450 aa, + strand): GntP family permease
csrA (PSPTO_RS18430, WP_002554157.1; 62 aa, + strand): carbon storage regulator CsrA
PSPTO_RS18435 (WP_011104612.1; 466 aa, - strand): hypothetical protein
PSPTO_RS18440 (WP_005765163.1; 86 aa, - strand): DUF1652 domain-containing protein
PSPTO_RS18445 (WP_005765165.1; 160 aa, - strand): GNAT family N-acetyltransferase
PSPTO_RS18450 (WP_005765167.1; 314 aa, + strand): alpha/beta hydrolase. predicted role: biosynthetic, additional; domains Abhydrolase_6, Peptidase_S9, PF00561
PSPTO_RS18455 (WP_005765169.1; 154 aa, + strand): GNAT family acetyltransferase. EC 2.3.1.-
PSPTO_RS18460 (WP_005765172.1; 706 aa, + strand): TonB-dependent siderophore receptor. predicted role: transport
PSPTO_RS18465 (WP_005765174.1; 173 aa, - strand): DUF3237 domain-containing protein
tvrR (PSPTO_RS18470, WP_005765176.1; 207 aa, + strand): TetR/AcrR family transcriptional regulator TvrR. predicted role: regulatory
PSPTO_RS18475 (WP_011104615.1; 542 aa, + strand): methyl-accepting chemotaxis protein. predicted role: other
PSPTO_RS18480 (WP_032622221.1; 142 aa, + strand): nuclear transport factor 2 family protein
PSPTO_RS18485 (WP_010206379.1; 293 aa, - strand): CAP domain-containing protein
PSPTO_RS18490 (WP_011104616.1; 546 aa, - strand): methyl-accepting chemotaxis protein. predicted role: other
PSPTO_RS18495 (WP_046463492.1; 241 aa, - strand): GNAT family N-acetyltransferase
katB (PSPTO_RS18500, WP_046463487.1; 501 aa, + strand): catalase KatB. EC 1.11.1.6
PSPTO_RS18505 (WP_011104619.1; 184 aa, + strand): ankyrin repeat domain-containing protein
PSPTO_RS18510 (WP_032643380.1; 697 aa, - strand): PAS domain-containing protein. predicted role: regulatory
PSPTO_RS18515 (WP_005765198.1; 69 aa, - strand): DUF6434 domain-containing protein
PSPTO_RS18520 (WP_011104620.1; 294 aa, - strand): LysR family transcriptional regulator. predicted role: regulatory
PSPTO_RS18525 (WP_149032149.1; 160 aa, + strand): multidrug/biocide efflux PACE transporter
PSPTO_RS18530 (WP_011104622.1; 277 aa, + strand): PhzF family phenazine biosynthesis protein
PSPTO_RS18535 (WP_005619360.1; 383 aa, - strand): MFS transporter. predicted role: transport
PSPTO_RS18540 (WP_011104623.1; 218 aa, + strand): HAD-IA family hydrolase. predicted role: biosynthetic, additional
rarD (PSPTO_RS18545, WP_032710497.1; 294 aa, + strand): EamA family transporter RarD
zapE (PSPTO_RS18550, WP_005765211.1; 371 aa, - strand): cell division protein ZapE
PSPTO_RS18555 (WP_005765213.1; 481 aa, - strand): SulP family inorganic anion transporter
PSPTO_RS18560 (WP_005765215.1; 383 aa, + strand): class C beta-lactamase. predicted role: biosynthetic, additional; EC 3.5.2.6
ada (PSPTO_RS18565, WP_007245293.1; 368 aa, - strand): bifunctional DNA-binding transcriptional regulator/O6-methylguanine-DNA methyltransferase Ada. EC 2.1.1.-
PSPTO_RS18570 (WP_005765220.1; 284 aa, + strand): iron uptake transporter permease EfeU
efeO (PSPTO_RS18575, WP_011104624.1; 402 aa, + strand): iron uptake system protein EfeO
efeB (PSPTO_RS18580, WP_005765224.1; 440 aa, + strand): iron uptake transporter deferrochelatase/peroxidase subunit. EC 4.98.1.1
efeO (PSPTO_RS18585, WP_011104625.1; 274 aa, + strand): iron uptake system protein EfeO
PSPTO_RS18590 (WP_007245290.1; 256 aa, - strand): molybdopterin-dependent oxidoreductase
PSPTO_RS18595 (WP_007245289.1; 206 aa, - strand): cytochrome b/b6 domain-containing protein
PSPTO_RS18600 (WP_003378210.1; 201 aa, - strand): hypothetical protein
PSPTO_RS18605 (WP_002554192.1; 229 aa, + strand): heavy metal response regulator transcription factor. predicted role: regulatory
PSPTO_RS18610 (WP_011104627.1; 462 aa, + strand): heavy metal sensor histidine kinase. predicted role: regulatory; EC 2.7.13.3
PSPTO_RS18615 (WP_003378216.1; 222 aa, - strand): polysaccharide lyase family 7 protein
PSPTO_RS18620 (WP_161797779.1; 50 aa, + strand): hypothetical protein
istB (PSPTO_RS18625, WP_005741073.1; 269 aa, - strand): IS21-like element ISPsy4 family helper ATPase IstB. predicted role: other
istA (PSPTO_RS18630, WP_002551322.1; 340 aa, - strand): IS21-like element ISPsy4 family transposase. predicted role: other
PSPTO_RS18635 (WP_226992642.1; 342 aa, + strand): site-specific integrase. predicted role: other
PSPTO_RS18640 (WP_011104630.1; 559 aa, + strand): hypothetical protein
tnpB (PSPTO_RS18645, WP_003409203.1; 119 aa, + strand): IS66 family insertion sequence element accessory protein TnpB
PSPTO_RS18650 (WP_003409202.1; 517 aa, + strand): IS66-like element ISPsy5 family transposase
PSPTO_RS18655 (WP_226992643.1; 321 aa, + strand): IS5 family transposase
PSPTO_RS18660 (WP_162491831.1; 522 aa, + strand): integrase
PSPTO_RS18665 (WP_080946545.1; 135 aa, + strand): TetR family transcriptional regulator
PSPTO_RS18670 (WP_046463358.1; 88 aa, + strand): hypothetical protein
PSPTO_RS18675 (WP_011104632.1; 328 aa, - strand): caspase family protein. EC 3.4.22.-
PSPTO_RS18680 (WP_046463357.1; 128 aa, - strand): TIR domain-containing protein
PSPTO_RS18685 (WP_046463356.1; 196 aa, - strand): hypothetical protein
PSPTO_RS18690 (WP_011104633.1; 150 aa, + strand): MarR family transcriptional regulator. predicted role: regulatory
PSPTO_RS18695 (WP_046463355.1; 695 aa, + strand): FUSC family protein
PSPTO_RS18700 (WP_003378219.1; 69 aa, + strand): DUF1656 domain-containing protein
PSPTO_RS18705 (WP_011104635.1; 294 aa, + strand): HlyD family secretion protein. predicted role: transport
PSPTO_RS18710 (WP_011104636.1; 477 aa, + strand): efflux transporter outer membrane subunit. predicted role: transport
PSPTO_RS18735 (WP_005619395.1; 277 aa, + strand): ion transporter
PSPTO_RS18740 (WP_011104637.1; 332 aa, + strand): sulfate ABC transporter substrate-binding protein
PSPTO_RS18745 (WP_011104638.1; 135 aa, - strand): lipoprotein
ccmI (PSPTO_RS18750, WP_046463733.1; 393 aa, - strand): c-type cytochrome biogenesis protein CcmI
PSPTO_RS18755 (WP_011104639.1; 156 aa, - strand): cytochrome c-type biogenesis protein CcmH

References: PMID 12781517, doi:10.1016/s0966-842x(03)00076-3